Overview of QTG involved in organoleptic compound production
Quantitative Trait Nucleotides Impacting the Technological Performances of Industrial Saccharomyces cerevisiae Strains. Emilien Peltier, et al. Front Genet. 2019;10:683. PMC6664092, F6

Overview of QTG involved in organoleptic compound production. Proteins highlighted in red are coded by allelic variants that were experimentally validated for their contribution to variation in organoleptic compound production in S. cerevisiae. Indirect relationships are shown in dashed lines. Proteins are between brackets when only the protein of interest of a pathway is shown. TCA = tricarboxylic acid cycle. NCR = nitrogen catabolite repression of transcription.

Possible Homo sapiens genes, matched automatically to the figure's text: MAEL, MDH2, SKP2
